EC 3.1.11.4: exodeoxyribonuclease (phage SP3-induced) (BRENDA)
Reaction: exonucleolytic cleavage in the 5'- to 3'-direction to yield nucleoside 5'-phosphates
Class: Hydrolases > Acting on ester bonds > Exodeoxyribonucleases producing 5′-phosphomonoesters
Synonyms: phage SP3, DNase, DNA 5-dinucleotidohydrolase, phage SP3 DNase, deoxyribonucleic 5-dinucleotidohydrolase, deoxyribonucleate 5-dinucleotidase, bacteriophage SP3 deoxyribonuclease

Ho, N.W.Y. Methods for limiting the action of SP3 DNAase and for the determination of the direction of hydrolysis of processive exonucleases (1979), Biochim. Biophys. Acta, 563, 393-399.
Organisms: Enterobacteria phage SP
Natural substrates and products: single-stranded DNA + H2O -> ?
Substrates and products: oligo- and polydeoxyribonucleotides + H2O -> dinucleotide + oligonucleotide (hydrolysis on polynucleotides from the 5-termini of single-stranded DNA); sorbitol-derivatized octanucleotides + H2O -> dinucleotide + oligonucleotide
Inhibitors (-): N-cyclohexyl-N'-beta-(4-methylmorpholinium)-ethylcarbodiimide-derivatized DNA (blocks enzyme activity absolutely, inhibition independent of nucleotide sequences)
Source tissue: infected cell (infected Bacillus subtilis)
Application: analysis (determination of the direction of hydrolysis of processive exonucleases)

Trilling, D.M.; Aposhian, H.V. Sequential cleavage of dinucleotides from DNA by phage SP3 DNase (1968), Proc. Natl. Acad. Sci. USA, 60, 214-221.
Organisms: Enterobacteria phage SP
Natural substrates and products: single-stranded DNA + H2O -> ?
Substrates and products: single-stranded DNA + H2O -> dinucleotide + trinucleotide (hydrolysis from the 5-and 3-termini of single-stranded DNA; product: general structure of dinucleotide is d-pX-pY and of trinucleotide is d-pX-pY-pZ)
Metals and ions: Ca2+ (slight activity, no activity in less than 6.7 mM); Mg2+ (optimum for activation between 13 and 25 mM); Mn2+ (at 1.3 mM 44% of activation by Mg2+)
Source tissue: infected cell (infected Bacillus subtilis)
pH optimum: 7.8-8.9
Purification: DEAE-cellulose, phosphocellulose, sucrose gradient sedimentation